TRPA1 − Ca2+ − PP2B signaling pathway in AB − triggered activation of NFKB and NFAT and inflammation in astrocytes
Role of transient receptor potential ankyrin 1 channels in Alzheimer’s disease. Kuan-I Lee, et al. J Neuroinflammation. 2016;13:92. PMC4847235, F9

TRPA1 − Ca2+ − PP2B signaling pathway in Aβ − triggered activation of NF-κB and NFAT and inflammation in astrocytes. A proposed mechanism by which TRPA1 channel regulates Aβ-mediated inflammatory response in astrocytes. Aβ fibril activates PP2B, NF-κB and NFAT and, ultimately, production of pro-inflammatory cytokines in astrocytes
